MNXR132435: reaction in the MetaNetX namespace

Reaction: Enzyme-ligand complex = Alpha-actinin + Vinculin
Not balanced or not checked.
Compounds:
- Enzyme-ligand complex (MNXM162296; sabiorkM:29030)
- Alpha-actinin (MNXM166937; sabiorkM:29586)
- Vinculin (MNXM169412; sabiorkM:29585)

The same reaction in each source database:
- SABIO-RK 13891: Vinculin + Alpha-actinin = Enzyme-ligand complex
